SynGO synapse annotation of Kcna1
GO-CAM causal activity model. Organism: Rattus norvegicus.
Rationale: Expression of channels in Mouse L-cells (fybroblasts). rule: NAS_MFCC-BP rationale: Protein has voltage-gated ion channel activity and is localized in teh presynaptic membrane (show with high-resolution technique). The inference to term 'voltage-gated ion channel activity involved in regulation of presynaptic membrane potential (GO:0099508)' is trivial and non-controversial. Pinf_CC: [P10499] SyNGO ID 179 (PMID:14614103, confocal). Experimental description: p.1667: he primary channel chosen for this work was originally cloned from rat brain as RCKl (Baumann et al., 1988) and RBKl (Christie et al., 1989) and from rat aorta as RKl (Roberds and Tamkun, 1991). Under the universal nomenclature (Chandy,1991) this channel is defined as Kvl.1 since it is homologous to the Drosophila Shaker family of K+ channels
Gene products: Kcna1

Annotated activities:
1. voltage-gated monoatomic ion channel activity involved in regulation of presynaptic membrane potential, enabled by Kcna1 [author statement without traceable support, cell-based assay, over expression analysis, patch-clamp recording: PMID 8126562]